enviPath rule monosubstituted Benzenoid + substituted Pyridine > Add m-OH: [H][c:1]1[c:8]([H])[c:4](!@-[#6:9])[c:5]([H])[c:6]([H])[c:7]1[H]>>[#6:9]!@-[c:4]1[c:5]([H])[c:6]([H])[c:7]([H])[c:1](-[#8]([H]))[c:8]1[H]

[H][c:1]1[c:8]([H])[c:4](!@-[#6:9])[c:5]([H])[c:6]([H])[c:7]1[H]
[$(Cc1cc(*):nc(*):c1),$([O-][N+](=O)c1cccc(c1)[N+]([O-])=O),$([O-]C(=O)c1ccccc1[N+]([O-])=O),$(Oc1ccccc1O),$([#6]!@-c1[c;H1][c;H1][c;H1][c;H1]c1!@-[#6]),$([#6]!@-c1[c;H1][c;H1]c(!@-[#6])[c;H1][c;H1]1),$(O[C;H2][C;H2]c1ccccc1),$([#1A]C([#1A])[C;H2][C;H2]c1ccccc1),$(C-,=C-,=C(-,=[*,#1])c1ccccc1)]
[#6:9]!@-[c:4]1[c:5]([H])[c:6]([H])[c:7]([H])[c:1](-[#8]([H]))[c:8]1[H]
[$(C!@-c1cccc(O)c1!@-C),$(Cc1ccnc(=O)c1),$(O=C([O-])C1=CC(O)(O)=NC=C1)]